Pathway figure: Proteostasis regulation
Paper: Proteostasis in epicardial versus subcutaneous adipose tissue in heart failure subjects with and without diabetes. A. Burgeiro, et al. Biochim Biophys Acta Mol Basis Dis. 2018 Jun;1864(6 Pt A):2183-2198. PMC6375688, Figure 1
Possible Homo sapiens genes, matched automatically to the figure's text: EIF2A, ATF4, ATF6

Caption: Proteostasis regulation. Accumulation of unfolded proteins in the ER lumen activates ER membrane-associated ATF6α, IRE1α, and PERK. Consequently, transcription factors p55 (cleaved ATF6α), sXBP-1, and ATF4 translocate to the nucleus and induce the transcription of several genes involved in: i) organelle biosynthesis; ii) processing of unfolded proteins, such as ER chaperones; iii) degradation of unfolded proteins through proteasome and autophagy; iv) antioxidant response. The phosphorylation of eIF2α by PERK also inhibits general protein translation to decrease the amount of proteins that follow the secretory pathway. This process is known as the Unfolded Protein Response (UPR). An excessive UPR can induce apoptosis through activation of caspase-4 and increased expression of CHOP protein. Moreover, proteins that are not repaired in the ER or degraded by the proteasome or dysfunctional organelles can be degraded by autophagy. In this process a double membrane is formed around proteins that need to be degraded forming an autophagosome that fuses with lysosomes to degrade its content.
